# SLAC complex
Organism: Saccharomyces cerevisiae S288C
Complex Portal accession: CPX-1344
Also called: SLA1-LAS17 complex

Regulates actin polymerization during clathrin-mediated endocytosis. Complex formation inhibits the Arp2/3 nucleation-promoting factor activity of LAS17 and maintains it in an inactive state during the last 20 seconds of the immobile phase of endocytosis.

Gene Ontology: SLAC complex (GO:0140224); cytoplasm (GO:0005737); regulation of Arp2/3 complex-mediated actin nucleation (GO:0034315)

Components:
1. SLA1 (Actin cytoskeleton-regulatory complex protein SLA1, UniProt P32790)
2. LAS17 (Proline-rich protein LAS17, UniProt Q12446)

Evidence: physical interaction evidence used in manual assertion (ECO:0000353); intact:EBI-975881
References: PMID 22973053